L-tryptophan biosynthesis in Mycobacterium bovis (strain BCG / Tokyo 172 / ATCC 35737 / TMC 1019)

Class: Amino-acid biosynthesis

Sub-pathway: L-tryptophan from chorismate
Step 2 of 5: Anthranilate phosphoribosyltransferase, gene trpD (JTY_2202), UniProt C1AQA7, EC 2.4.2.18
  N-(5-phospho-beta-D-ribosyl)anthranilate + diphosphate = 5-phospho-alpha-D-ribose 1-diphosphate + anthranilate [RHEA:11768]
  Cofactors: Mg(2+)
  Function: Catalyzes the transfer of the phosphoribosyl group of 5-phosphorylribose-1-pyrophosphate (PRPP) to anthranilate to yield N-(5'-phosphoribosyl)-anthranilate (PRA).
  Evidence for the pathway: by sequence model
Step 3 of 5: Phosphoribosyl isomerase A, gene priA (JTY_1616), UniProt C1ANM5, EC 5.3.1.16, 5.3.1.24
  1-(5-phospho-beta-D-ribosyl)-5-[(5-phospho-beta-D-ribosylamino)methylideneamino]imidazole-4-carboxamide = 5-[(5-phospho-1-deoxy-D-ribulos-1-ylimino)methylamino]-1-(5-phospho-beta-D-ribosyl)imidazole-4-carboxamide [RHEA:15469]
  N-(5-phospho-beta-D-ribosyl)anthranilate = 1-(2-carboxyphenylamino)-1-deoxy-D-ribulose 5-phosphate [RHEA:21540]
  Location: Cytoplasm
  Evidence for the pathway: by sequence model
Step 4 of 5: Indole-3-glycerol phosphate synthase, gene trpC (JTY_1624), UniProt C1ANN3, EC 4.1.1.48
  1-(2-carboxyphenylamino)-1-deoxy-D-ribulose 5-phosphate + H(+) = (1S,2R)-1-C-(indol-3-yl)glycerol 3-phosphate + CO2 + H2O [RHEA:23476]
  Evidence for the pathway: by sequence model
Step 5 of 5: Tryptophan synthase alpha chain, gene trpA (JTY_1626), UniProt C1ANN5, EC 4.2.1.20
  (1S,2R)-1-C-(indol-3-yl)glycerol 3-phosphate + L-serine = D-glyceraldehyde 3-phosphate + L-tryptophan + H2O [RHEA:10532]
  Function: The alpha subunit is responsible for the aldol cleavage of indoleglycerol phosphate to indole and glyceraldehyde 3-phosphate.
  Evidence for the pathway: by sequence model
